# benzene-1,2,4-triol:oxygen 1,2-oxidoreductase (decyclizing)
KEGG reaction R03891

Equation
Benzene-1,2,4-triol + Oxygen <=> 2-Maleylacetate

Compounds
Oxygen (C00007, O2)
2-Maleylacetate (C02222, C6H6O5)
Benzene-1,2,4-triol (C02814, C6H6O3)

Substrate-product pairs
2-Maleylacetate / Benzene-1,2,4-triol (RC01016)

Pathways
Chlorocyclohexane and chlorobenzene degradation (map00361)
Metabolic pathways (map01100)
Microbial metabolism in diverse environments (map01120)

Enzymes
hydroxyquinol 1,2-dioxygenase (EC 1.13.11.37)

Orthologs
hydroxyquinol 1,2-dioxygenase (chqB, K04098)

Comment
multi-step reaction (see R04061+R03892)
